Reaction: (R)-lipoamide + 3-Methyl-1-hydroxybutyl-ThPP = thiamine diphosphate + S-(3-Methylbutanoyl)-dihydrolipoamide
Not balanced or not checked.
Compounds:
- (R)-lipoamide (MNXM1024; chebi:83094), C8H15NOS2, charge 0, SMILES NC(=O)CCCC[C@@H]1CCSS1
- 3-Methyl-1-hydroxybutyl-ThPP (MNXM739429; biggM:3mhtpp)
- thiamine diphosphate (MNXM256; chebi:58937), C12H16N4O7P2S, charge -2, SMILES CC1=NC(N)=C(C[N+]2=CSC(CCOP(=O)([O-])OP(=O)([O-])[O-])=C2C)C=N1
- S-(3-Methylbutanoyl)-dihydrolipoamide (MNXM730793; biggM:3mbdhl)

The same reaction in each source database:
- BiGG: Thiamine diphosphate + S-(3-Methylbutanoyl)-dihydrolipoamide = Lipoamide C8H15NOS2 + 3-Methyl-1-hydroxybutyl-ThPP

Names: 3-methyl-2-oxobutanoate dehydrogenase, 3-Methyl-1-hydroxybutyl-ThPP transforming; 3-methyl-2-oxobutanoate dehydrogenase (2-methylpropanoyl-transferring)
EC numbers: 1.2.4.4 (3-methyl-2-oxobutanoate dehydrogenase (2-methylpropanoyl-transferring))
Source identifiers: BiGG MOD_3mhtpp
MetaNetX MNXR101696
